Regulated operon: sunA
Species: Bacillus subtilis 168
Database: DBTBS 4.1

Genes
Genes Synonyms Direction Genome position Function COG ID
sunA yolG - 2269521..2269691

 

Operon evidence: Northern blotting (0.2 kb transcript)
Reference: Serizawa M, et al. (2005)

Promoters

Binding factor Regulation Location Absolute position Binding seq.(cis-element) Experimental evidence
Rok Negative ND ND ND Albano M, et al. (2005): AR DB GS
YvrH Positive ND ND ND Serizawa M, et al. (2005): NB DB AR

Terminator

Terminator sequence Absolute position Position from stop codon Free energy [kcal/mol] Downstream of
CAAAACTATCGTCAATTCTGCAGATAAAACATTTGTAGAGGGAATATTTTAAATATTCCCT
           >>>>>>>>>>>>>>     <<<<<<<<<<<<<
2269505..2269536
-15..16
-14.1
sunA
